FAD-dependent monooxygenase afoD (gene AFOD, UniProt Q5BEJ7, HMDBP13605); also called Asperfuranone biosynthesis protein D

Organism: Aspergillus nidulans FGSC A4
EC: 1.-.-.-
Specific function: FAD-dependent monooxygenase; part of the gene cluster that mediates the biosynthesis of asperfuranone, a probable antitumor agent (PubMed:19199437). The polyketide synthase afoG is responsible for producing the 3,5-dimethyloctadienone moiety from acetyl-CoA, three malonyl-CoA, and two S-adenosyl methionines (SAM) (PubMed:19199437). The 3,5-dimethyloctadienone moiety is then loaded onto the SAT domain of afoE and extended with four malonyl-CoA and one SAM, which leads to the formation of 2,4-dihydroxy-6-(5,7-dimethyl-2-oxo-trans-3-trans-5-nonadienyl)-3-methylbenzaldehyde (compound 2) after reductive release and aldol condensation (PubMed:19199437). AfoD is the next enzyme in the biosynthesis sequence and hydroxylates the side chain at the benzylic position of compound 2 (PubMed:19199437). After benzylic hydroxylation, a furan ring is formed after five-member ring hemiacetal formation and water elimination (PubMed:19199437). AfoF and afoC are proposed to oxidize the R-diketone proton and to reduce the unconjugated carbonyl group, respectively, to generate asperfuranone (PubMed:19199437). Since no intermediates could be isolated from afoF and afoC deletants, the sequence of these two enzymes is not fully understood (PubMed:19199437). Moreover, since afoC deletant still produces a small amount of asperfuranone, other endogenous oxidoreductases might catalyze the same reaction with much less efficiency (PubMed:19199437).
Domains: FAD_binding_3 (PF01494)

Associated metabolites
Hemiacetal

Gene Ontology
Biological process: asperfuranone biosynthetic process; secondary metabolite biosynthetic process
Cellular component: integral to membrane
Molecular function: FAD binding; monooxygenase activity

References
PMID 16372000, PMID 19146970, PMID 19199437, PMID 20148857